4-(5-benzo(1,3)dioxol-5-yl-4-pyridin-2-yl-1H-imidazol-2-yl)benzamide (part 81 of 119)
Homo sapiens, Comparative Toxicogenomics Database, MeSH C459179

- [NOG protein co-treated with Mercuric Chloride co-treated with dorsomorphin co-treated with 4-(5-benzo(1,3)dioxol-5-yl-4-pyridin-2-yl-1H-imidazol-2-yl)benzamide] results in increased expression of SLA2 mRNA (PMID 27188386)
- [NOG protein co-treated with Mercuric Chloride co-treated with dorsomorphin co-treated with 4-(5-benzo(1,3)dioxol-5-yl-4-pyridin-2-yl-1H-imidazol-2-yl)benzamide] results in increased expression of SLC30A5 mRNA (PMID 27188386)
- [NOG protein co-treated with Mercuric Chloride co-treated with dorsomorphin co-treated with 4-(5-benzo(1,3)dioxol-5-yl-4-pyridin-2-yl-1H-imidazol-2-yl)benzamide] results in increased expression of SPP1 mRNA (PMID 27188386)
- [NOG protein co-treated with Mercuric Chloride co-treated with dorsomorphin co-treated with 4-(5-benzo(1,3)dioxol-5-yl-4-pyridin-2-yl-1H-imidazol-2-yl)benzamide] results in increased expression of VIRMA mRNA (PMID 27188386)
- [NOG protein co-treated with Mercuric Chloride co-treated with dorsomorphin co-treated with 4-(5-benzo(1,3)dioxol-5-yl-4-pyridin-2-yl-1H-imidazol-2-yl)benzamide] results in increased expression of XIAP mRNA (PMID 27188386)
- [NOG protein co-treated with Mercuric Chloride co-treated with dorsomorphin co-treated with 4-(5-benzo(1,3)dioxol-5-yl-4-pyridin-2-yl-1H-imidazol-2-yl)benzamide] results in increased expression of ZNF814 mRNA (PMID 27188386)
- [NOG protein co-treated with methylmercuric chloride co-treated with dorsomorphin co-treated with 4-(5-benzo(1,3)dioxol-5-yl-4-pyridin-2-yl-1H-imidazol-2-yl)benzamide] results in decreased expression of NR2F2-AS1 mRNA (PMID 27188386)
- [NOG protein co-treated with methylmercuric chloride co-treated with dorsomorphin co-treated with 4-(5-benzo(1,3)dioxol-5-yl-4-pyridin-2-yl-1H-imidazol-2-yl)benzamide] results in decreased expression of PLP1 mRNA (PMID 27188386)
- [NOG protein co-treated with methylmercuric chloride co-treated with dorsomorphin co-treated with 4-(5-benzo(1,3)dioxol-5-yl-4-pyridin-2-yl-1H-imidazol-2-yl)benzamide] results in decreased expression of PRSS23 mRNA (PMID 27188386)
- [NOG protein co-treated with methylmercuric chloride co-treated with dorsomorphin co-treated with 4-(5-benzo(1,3)dioxol-5-yl-4-pyridin-2-yl-1H-imidazol-2-yl)benzamide] results in decreased expression of SNRPN mRNA (PMID 27188386)
- [NOG protein co-treated with methylmercuric chloride co-treated with dorsomorphin co-treated with 4-(5-benzo(1,3)dioxol-5-yl-4-pyridin-2-yl-1H-imidazol-2-yl)benzamide] results in decreased expression of SOX6 mRNA (PMID 27188386)
- [NOG protein co-treated with methylmercuric chloride co-treated with dorsomorphin co-treated with 4-(5-benzo(1,3)dioxol-5-yl-4-pyridin-2-yl-1H-imidazol-2-yl)benzamide] results in decreased expression of SYTL2 mRNA (PMID 27188386)
- [NOG protein co-treated with methylmercuric chloride co-treated with dorsomorphin co-treated with 4-(5-benzo(1,3)dioxol-5-yl-4-pyridin-2-yl-1H-imidazol-2-yl)benzamide] results in decreased expression of TTLL5 mRNA (PMID 27188386)
- [NOG protein co-treated with methylmercuric chloride co-treated with dorsomorphin co-treated with 4-(5-benzo(1,3)dioxol-5-yl-4-pyridin-2-yl-1H-imidazol-2-yl)benzamide] results in decreased expression of VEGFD mRNA (PMID 27188386)
- [NOG protein co-treated with methylmercuric chloride co-treated with dorsomorphin co-treated with 4-(5-benzo(1,3)dioxol-5-yl-4-pyridin-2-yl-1H-imidazol-2-yl)benzamide] results in decreased expression of ZBTB20 mRNA (PMID 27188386)
- [NOG protein co-treated with methylmercuric chloride co-treated with dorsomorphin co-treated with 4-(5-benzo(1,3)dioxol-5-yl-4-pyridin-2-yl-1H-imidazol-2-yl)benzamide] results in decreased expression of ZCCHC7 mRNA (PMID 27188386)
- [NOG protein co-treated with methylmercuric chloride co-treated with dorsomorphin co-treated with 4-(5-benzo(1,3)dioxol-5-yl-4-pyridin-2-yl-1H-imidazol-2-yl)benzamide] results in decreased expression of ZFYVE16 mRNA (PMID 27188386)
- [NOG protein co-treated with methylmercuric chloride co-treated with dorsomorphin co-treated with 4-(5-benzo(1,3)dioxol-5-yl-4-pyridin-2-yl-1H-imidazol-2-yl)benzamide] results in increased expression of NPTX2 mRNA (PMID 27188386)
- [NOG protein co-treated with methylmercuric chloride co-treated with dorsomorphin co-treated with 4-(5-benzo(1,3)dioxol-5-yl-4-pyridin-2-yl-1H-imidazol-2-yl)benzamide] results in increased expression of NQO1 mRNA (PMID 27188386)
- [NOG protein co-treated with methylmercuric chloride co-treated with dorsomorphin co-treated with 4-(5-benzo(1,3)dioxol-5-yl-4-pyridin-2-yl-1H-imidazol-2-yl)benzamide] results in increased expression of NR2F2 mRNA (PMID 27188386)
- [NOG protein co-treated with methylmercuric chloride co-treated with dorsomorphin co-treated with 4-(5-benzo(1,3)dioxol-5-yl-4-pyridin-2-yl-1H-imidazol-2-yl)benzamide] results in increased expression of NRP2 mRNA (PMID 27188386)
- [NOG protein co-treated with methylmercuric chloride co-treated with dorsomorphin co-treated with 4-(5-benzo(1,3)dioxol-5-yl-4-pyridin-2-yl-1H-imidazol-2-yl)benzamide] results in increased expression of NT5DC2 mRNA (PMID 27188386)
- [NOG protein co-treated with methylmercuric chloride co-treated with dorsomorphin co-treated with 4-(5-benzo(1,3)dioxol-5-yl-4-pyridin-2-yl-1H-imidazol-2-yl)benzamide] results in increased expression of NXPE3 mRNA (PMID 27188386)
- [NOG protein co-treated with methylmercuric chloride co-treated with dorsomorphin co-treated with 4-(5-benzo(1,3)dioxol-5-yl-4-pyridin-2-yl-1H-imidazol-2-yl)benzamide] results in increased expression of PALLD mRNA (PMID 27188386)
- [NOG protein co-treated with methylmercuric chloride co-treated with dorsomorphin co-treated with 4-(5-benzo(1,3)dioxol-5-yl-4-pyridin-2-yl-1H-imidazol-2-yl)benzamide] results in increased expression of PAPPA mRNA (PMID 27188386)
- [NOG protein co-treated with methylmercuric chloride co-treated with dorsomorphin co-treated with 4-(5-benzo(1,3)dioxol-5-yl-4-pyridin-2-yl-1H-imidazol-2-yl)benzamide] results in increased expression of PAWR mRNA (PMID 27188386)
- [NOG protein co-treated with methylmercuric chloride co-treated with dorsomorphin co-treated with 4-(5-benzo(1,3)dioxol-5-yl-4-pyridin-2-yl-1H-imidazol-2-yl)benzamide] results in increased expression of PDLIM1 mRNA (PMID 27188386)
- [NOG protein co-treated with methylmercuric chloride co-treated with dorsomorphin co-treated with 4-(5-benzo(1,3)dioxol-5-yl-4-pyridin-2-yl-1H-imidazol-2-yl)benzamide] results in increased expression of PDZRN3 mRNA (PMID 27188386)
- [NOG protein co-treated with methylmercuric chloride co-treated with dorsomorphin co-treated with 4-(5-benzo(1,3)dioxol-5-yl-4-pyridin-2-yl-1H-imidazol-2-yl)benzamide] results in increased expression of PEG10 mRNA (PMID 27188386)
- [NOG protein co-treated with methylmercuric chloride co-treated with dorsomorphin co-treated with 4-(5-benzo(1,3)dioxol-5-yl-4-pyridin-2-yl-1H-imidazol-2-yl)benzamide] results in increased expression of PHACTR2 mRNA (PMID 27188386)
- [NOG protein co-treated with methylmercuric chloride co-treated with dorsomorphin co-treated with 4-(5-benzo(1,3)dioxol-5-yl-4-pyridin-2-yl-1H-imidazol-2-yl)benzamide] results in increased expression of PHF21B mRNA (PMID 27188386)
- [NOG protein co-treated with methylmercuric chloride co-treated with dorsomorphin co-treated with 4-(5-benzo(1,3)dioxol-5-yl-4-pyridin-2-yl-1H-imidazol-2-yl)benzamide] results in increased expression of PHLDA1 mRNA (PMID 27188386)
- [NOG protein co-treated with methylmercuric chloride co-treated with dorsomorphin co-treated with 4-(5-benzo(1,3)dioxol-5-yl-4-pyridin-2-yl-1H-imidazol-2-yl)benzamide] results in increased expression of PHLDA2 mRNA (PMID 27188386)
- [NOG protein co-treated with methylmercuric chloride co-treated with dorsomorphin co-treated with 4-(5-benzo(1,3)dioxol-5-yl-4-pyridin-2-yl-1H-imidazol-2-yl)benzamide] results in increased expression of PICALM mRNA (PMID 27188386)
- [NOG protein co-treated with methylmercuric chloride co-treated with dorsomorphin co-treated with 4-(5-benzo(1,3)dioxol-5-yl-4-pyridin-2-yl-1H-imidazol-2-yl)benzamide] results in increased expression of PIM1 mRNA (PMID 27188386)
- [NOG protein co-treated with methylmercuric chloride co-treated with dorsomorphin co-treated with 4-(5-benzo(1,3)dioxol-5-yl-4-pyridin-2-yl-1H-imidazol-2-yl)benzamide] results in increased expression of PIR mRNA (PMID 27188386)
- [NOG protein co-treated with methylmercuric chloride co-treated with dorsomorphin co-treated with 4-(5-benzo(1,3)dioxol-5-yl-4-pyridin-2-yl-1H-imidazol-2-yl)benzamide] results in increased expression of PKDCC mRNA (PMID 27188386)
- [NOG protein co-treated with methylmercuric chloride co-treated with dorsomorphin co-treated with 4-(5-benzo(1,3)dioxol-5-yl-4-pyridin-2-yl-1H-imidazol-2-yl)benzamide] results in increased expression of PKP2 mRNA (PMID 27188386)
- [NOG protein co-treated with methylmercuric chloride co-treated with dorsomorphin co-treated with 4-(5-benzo(1,3)dioxol-5-yl-4-pyridin-2-yl-1H-imidazol-2-yl)benzamide] results in increased expression of PKP4 mRNA (PMID 27188386)
- [NOG protein co-treated with methylmercuric chloride co-treated with dorsomorphin co-treated with 4-(5-benzo(1,3)dioxol-5-yl-4-pyridin-2-yl-1H-imidazol-2-yl)benzamide] results in increased expression of PLK2 mRNA (PMID 27188386)
- [NOG protein co-treated with methylmercuric chloride co-treated with dorsomorphin co-treated with 4-(5-benzo(1,3)dioxol-5-yl-4-pyridin-2-yl-1H-imidazol-2-yl)benzamide] results in increased expression of PLOD2 mRNA (PMID 27188386)
- [NOG protein co-treated with methylmercuric chloride co-treated with dorsomorphin co-treated with 4-(5-benzo(1,3)dioxol-5-yl-4-pyridin-2-yl-1H-imidazol-2-yl)benzamide] results in increased expression of PMAIP1 mRNA (PMID 27188386)
- [NOG protein co-treated with methylmercuric chloride co-treated with dorsomorphin co-treated with 4-(5-benzo(1,3)dioxol-5-yl-4-pyridin-2-yl-1H-imidazol-2-yl)benzamide] results in increased expression of PODXL mRNA (PMID 27188386)
- [NOG protein co-treated with methylmercuric chloride co-treated with dorsomorphin co-treated with 4-(5-benzo(1,3)dioxol-5-yl-4-pyridin-2-yl-1H-imidazol-2-yl)benzamide] results in increased expression of POLR3G mRNA (PMID 27188386)
- [NOG protein co-treated with methylmercuric chloride co-treated with dorsomorphin co-treated with 4-(5-benzo(1,3)dioxol-5-yl-4-pyridin-2-yl-1H-imidazol-2-yl)benzamide] results in increased expression of PPM1H mRNA (PMID 27188386)
- [NOG protein co-treated with methylmercuric chloride co-treated with dorsomorphin co-treated with 4-(5-benzo(1,3)dioxol-5-yl-4-pyridin-2-yl-1H-imidazol-2-yl)benzamide] results in increased expression of PPP3R1 mRNA (PMID 27188386)
- [NOG protein co-treated with methylmercuric chloride co-treated with dorsomorphin co-treated with 4-(5-benzo(1,3)dioxol-5-yl-4-pyridin-2-yl-1H-imidazol-2-yl)benzamide] results in increased expression of PRCC mRNA (PMID 27188386)
- [NOG protein co-treated with methylmercuric chloride co-treated with dorsomorphin co-treated with 4-(5-benzo(1,3)dioxol-5-yl-4-pyridin-2-yl-1H-imidazol-2-yl)benzamide] results in increased expression of PTMS mRNA (PMID 27188386)
- [NOG protein co-treated with methylmercuric chloride co-treated with dorsomorphin co-treated with 4-(5-benzo(1,3)dioxol-5-yl-4-pyridin-2-yl-1H-imidazol-2-yl)benzamide] results in increased expression of PTPN11 mRNA (PMID 27188386)
- [NOG protein co-treated with methylmercuric chloride co-treated with dorsomorphin co-treated with 4-(5-benzo(1,3)dioxol-5-yl-4-pyridin-2-yl-1H-imidazol-2-yl)benzamide] results in increased expression of RAB31 mRNA (PMID 27188386)
- [NOG protein co-treated with methylmercuric chloride co-treated with dorsomorphin co-treated with 4-(5-benzo(1,3)dioxol-5-yl-4-pyridin-2-yl-1H-imidazol-2-yl)benzamide] results in increased expression of RAD54B mRNA (PMID 27188386)
- [NOG protein co-treated with methylmercuric chloride co-treated with dorsomorphin co-treated with 4-(5-benzo(1,3)dioxol-5-yl-4-pyridin-2-yl-1H-imidazol-2-yl)benzamide] results in increased expression of RANBP9 mRNA (PMID 27188386)
- [NOG protein co-treated with methylmercuric chloride co-treated with dorsomorphin co-treated with 4-(5-benzo(1,3)dioxol-5-yl-4-pyridin-2-yl-1H-imidazol-2-yl)benzamide] results in increased expression of RBPMS2 mRNA (PMID 27188386)
- [NOG protein co-treated with methylmercuric chloride co-treated with dorsomorphin co-treated with 4-(5-benzo(1,3)dioxol-5-yl-4-pyridin-2-yl-1H-imidazol-2-yl)benzamide] results in increased expression of RBPMS mRNA (PMID 27188386)
- [NOG protein co-treated with methylmercuric chloride co-treated with dorsomorphin co-treated with 4-(5-benzo(1,3)dioxol-5-yl-4-pyridin-2-yl-1H-imidazol-2-yl)benzamide] results in increased expression of RHOB mRNA (PMID 27188386)
- [NOG protein co-treated with methylmercuric chloride co-treated with dorsomorphin co-treated with 4-(5-benzo(1,3)dioxol-5-yl-4-pyridin-2-yl-1H-imidazol-2-yl)benzamide] results in increased expression of RHOBTB3 mRNA (PMID 27188386)
- [NOG protein co-treated with methylmercuric chloride co-treated with dorsomorphin co-treated with 4-(5-benzo(1,3)dioxol-5-yl-4-pyridin-2-yl-1H-imidazol-2-yl)benzamide] results in increased expression of RHOQ mRNA (PMID 27188386)
- [NOG protein co-treated with methylmercuric chloride co-treated with dorsomorphin co-treated with 4-(5-benzo(1,3)dioxol-5-yl-4-pyridin-2-yl-1H-imidazol-2-yl)benzamide] results in increased expression of RRBP1 mRNA (PMID 27188386)
- [NOG protein co-treated with methylmercuric chloride co-treated with dorsomorphin co-treated with 4-(5-benzo(1,3)dioxol-5-yl-4-pyridin-2-yl-1H-imidazol-2-yl)benzamide] results in increased expression of S100A10 mRNA (PMID 27188386)
- [NOG protein co-treated with methylmercuric chloride co-treated with dorsomorphin co-treated with 4-(5-benzo(1,3)dioxol-5-yl-4-pyridin-2-yl-1H-imidazol-2-yl)benzamide] results in increased expression of SALL1 mRNA (PMID 27188386)
- [NOG protein co-treated with methylmercuric chloride co-treated with dorsomorphin co-treated with 4-(5-benzo(1,3)dioxol-5-yl-4-pyridin-2-yl-1H-imidazol-2-yl)benzamide] results in increased expression of SAMD4A mRNA (PMID 27188386)
- [NOG protein co-treated with methylmercuric chloride co-treated with dorsomorphin co-treated with 4-(5-benzo(1,3)dioxol-5-yl-4-pyridin-2-yl-1H-imidazol-2-yl)benzamide] results in increased expression of SART3 mRNA (PMID 27188386)
- [NOG protein co-treated with methylmercuric chloride co-treated with dorsomorphin co-treated with 4-(5-benzo(1,3)dioxol-5-yl-4-pyridin-2-yl-1H-imidazol-2-yl)benzamide] results in increased expression of SBF2 mRNA (PMID 27188386)
- [NOG protein co-treated with methylmercuric chloride co-treated with dorsomorphin co-treated with 4-(5-benzo(1,3)dioxol-5-yl-4-pyridin-2-yl-1H-imidazol-2-yl)benzamide] results in increased expression of SBK1 mRNA (PMID 27188386)
- [NOG protein co-treated with methylmercuric chloride co-treated with dorsomorphin co-treated with 4-(5-benzo(1,3)dioxol-5-yl-4-pyridin-2-yl-1H-imidazol-2-yl)benzamide] results in increased expression of SDK2 mRNA (PMID 27188386)
- [NOG protein co-treated with methylmercuric chloride co-treated with dorsomorphin co-treated with 4-(5-benzo(1,3)dioxol-5-yl-4-pyridin-2-yl-1H-imidazol-2-yl)benzamide] results in increased expression of SEMA6A mRNA (PMID 27188386)
- [NOG protein co-treated with methylmercuric chloride co-treated with dorsomorphin co-treated with 4-(5-benzo(1,3)dioxol-5-yl-4-pyridin-2-yl-1H-imidazol-2-yl)benzamide] results in increased expression of SEPTIN11 mRNA (PMID 27188386)
- [NOG protein co-treated with methylmercuric chloride co-treated with dorsomorphin co-treated with 4-(5-benzo(1,3)dioxol-5-yl-4-pyridin-2-yl-1H-imidazol-2-yl)benzamide] results in increased expression of SF3A1 mRNA (PMID 27188386)
- [NOG protein co-treated with methylmercuric chloride co-treated with dorsomorphin co-treated with 4-(5-benzo(1,3)dioxol-5-yl-4-pyridin-2-yl-1H-imidazol-2-yl)benzamide] results in increased expression of SHANK2 mRNA (PMID 27188386)
- [NOG protein co-treated with methylmercuric chloride co-treated with dorsomorphin co-treated with 4-(5-benzo(1,3)dioxol-5-yl-4-pyridin-2-yl-1H-imidazol-2-yl)benzamide] results in increased expression of SHC1 mRNA (PMID 27188386)
- [NOG protein co-treated with methylmercuric chloride co-treated with dorsomorphin co-treated with 4-(5-benzo(1,3)dioxol-5-yl-4-pyridin-2-yl-1H-imidazol-2-yl)benzamide] results in increased expression of SHMT2 mRNA (PMID 27188386)
- [NOG protein co-treated with methylmercuric chloride co-treated with dorsomorphin co-treated with 4-(5-benzo(1,3)dioxol-5-yl-4-pyridin-2-yl-1H-imidazol-2-yl)benzamide] results in increased expression of SLAIN2 mRNA (PMID 27188386)
- [NOG protein co-treated with methylmercuric chloride co-treated with dorsomorphin co-treated with 4-(5-benzo(1,3)dioxol-5-yl-4-pyridin-2-yl-1H-imidazol-2-yl)benzamide] results in increased expression of SLC2A3 mRNA (PMID 27188386)
- [NOG protein co-treated with methylmercuric chloride co-treated with dorsomorphin co-treated with 4-(5-benzo(1,3)dioxol-5-yl-4-pyridin-2-yl-1H-imidazol-2-yl)benzamide] results in increased expression of SLC4A7 mRNA (PMID 27188386)
- [NOG protein co-treated with methylmercuric chloride co-treated with dorsomorphin co-treated with 4-(5-benzo(1,3)dioxol-5-yl-4-pyridin-2-yl-1H-imidazol-2-yl)benzamide] results in increased expression of SLC7A1 mRNA (PMID 27188386)
- [NOG protein co-treated with methylmercuric chloride co-treated with dorsomorphin co-treated with 4-(5-benzo(1,3)dioxol-5-yl-4-pyridin-2-yl-1H-imidazol-2-yl)benzamide] results in increased expression of SLC7A5 mRNA (PMID 27188386)
- [NOG protein co-treated with methylmercuric chloride co-treated with dorsomorphin co-treated with 4-(5-benzo(1,3)dioxol-5-yl-4-pyridin-2-yl-1H-imidazol-2-yl)benzamide] results in increased expression of SMARCA4 mRNA (PMID 27188386)
- [NOG protein co-treated with methylmercuric chloride co-treated with dorsomorphin co-treated with 4-(5-benzo(1,3)dioxol-5-yl-4-pyridin-2-yl-1H-imidazol-2-yl)benzamide] results in increased expression of SMCR8 mRNA (PMID 27188386)
- [NOG protein co-treated with methylmercuric chloride co-treated with dorsomorphin co-treated with 4-(5-benzo(1,3)dioxol-5-yl-4-pyridin-2-yl-1H-imidazol-2-yl)benzamide] results in increased expression of SOX8 mRNA (PMID 27188386)
- [NOG protein co-treated with methylmercuric chloride co-treated with dorsomorphin co-treated with 4-(5-benzo(1,3)dioxol-5-yl-4-pyridin-2-yl-1H-imidazol-2-yl)benzamide] results in increased expression of SP5 mRNA (PMID 27188386)
- [NOG protein co-treated with methylmercuric chloride co-treated with dorsomorphin co-treated with 4-(5-benzo(1,3)dioxol-5-yl-4-pyridin-2-yl-1H-imidazol-2-yl)benzamide] results in increased expression of SPP1 mRNA (PMID 27188386)
- [NOG protein co-treated with methylmercuric chloride co-treated with dorsomorphin co-treated with 4-(5-benzo(1,3)dioxol-5-yl-4-pyridin-2-yl-1H-imidazol-2-yl)benzamide] results in increased expression of STK26 mRNA (PMID 27188386)
- [NOG protein co-treated with methylmercuric chloride co-treated with dorsomorphin co-treated with 4-(5-benzo(1,3)dioxol-5-yl-4-pyridin-2-yl-1H-imidazol-2-yl)benzamide] results in increased expression of STK4 mRNA (PMID 27188386)
- [NOG protein co-treated with methylmercuric chloride co-treated with dorsomorphin co-treated with 4-(5-benzo(1,3)dioxol-5-yl-4-pyridin-2-yl-1H-imidazol-2-yl)benzamide] results in increased expression of STMN2 mRNA (PMID 27188386)
- [NOG protein co-treated with methylmercuric chloride co-treated with dorsomorphin co-treated with 4-(5-benzo(1,3)dioxol-5-yl-4-pyridin-2-yl-1H-imidazol-2-yl)benzamide] results in increased expression of STX16 mRNA (PMID 27188386)
- [NOG protein co-treated with methylmercuric chloride co-treated with dorsomorphin co-treated with 4-(5-benzo(1,3)dioxol-5-yl-4-pyridin-2-yl-1H-imidazol-2-yl)benzamide] results in increased expression of STXBP1 mRNA (PMID 27188386)
- [NOG protein co-treated with methylmercuric chloride co-treated with dorsomorphin co-treated with 4-(5-benzo(1,3)dioxol-5-yl-4-pyridin-2-yl-1H-imidazol-2-yl)benzamide] results in increased expression of SULF2 mRNA (PMID 27188386)
- [NOG protein co-treated with methylmercuric chloride co-treated with dorsomorphin co-treated with 4-(5-benzo(1,3)dioxol-5-yl-4-pyridin-2-yl-1H-imidazol-2-yl)benzamide] results in increased expression of SYNCRIP mRNA (PMID 27188386)
- [NOG protein co-treated with methylmercuric chloride co-treated with dorsomorphin co-treated with 4-(5-benzo(1,3)dioxol-5-yl-4-pyridin-2-yl-1H-imidazol-2-yl)benzamide] results in increased expression of SYNJ2 mRNA (PMID 27188386)
- [NOG protein co-treated with methylmercuric chloride co-treated with dorsomorphin co-treated with 4-(5-benzo(1,3)dioxol-5-yl-4-pyridin-2-yl-1H-imidazol-2-yl)benzamide] results in increased expression of TACC3 mRNA (PMID 27188386)
- [NOG protein co-treated with methylmercuric chloride co-treated with dorsomorphin co-treated with 4-(5-benzo(1,3)dioxol-5-yl-4-pyridin-2-yl-1H-imidazol-2-yl)benzamide] results in increased expression of TAFA5 mRNA (PMID 27188386)
- [NOG protein co-treated with methylmercuric chloride co-treated with dorsomorphin co-treated with 4-(5-benzo(1,3)dioxol-5-yl-4-pyridin-2-yl-1H-imidazol-2-yl)benzamide] results in increased expression of TAGLN mRNA (PMID 27188386)
- [NOG protein co-treated with methylmercuric chloride co-treated with dorsomorphin co-treated with 4-(5-benzo(1,3)dioxol-5-yl-4-pyridin-2-yl-1H-imidazol-2-yl)benzamide] results in increased expression of TES mRNA (PMID 27188386)
- [NOG protein co-treated with methylmercuric chloride co-treated with dorsomorphin co-treated with 4-(5-benzo(1,3)dioxol-5-yl-4-pyridin-2-yl-1H-imidazol-2-yl)benzamide] results in increased expression of TET3 mRNA (PMID 27188386)
- [NOG protein co-treated with methylmercuric chloride co-treated with dorsomorphin co-treated with 4-(5-benzo(1,3)dioxol-5-yl-4-pyridin-2-yl-1H-imidazol-2-yl)benzamide] results in increased expression of TFAP2C mRNA (PMID 27188386)
- [NOG protein co-treated with methylmercuric chloride co-treated with dorsomorphin co-treated with 4-(5-benzo(1,3)dioxol-5-yl-4-pyridin-2-yl-1H-imidazol-2-yl)benzamide] results in increased expression of THBS1 mRNA (PMID 27188386)
- [NOG protein co-treated with methylmercuric chloride co-treated with dorsomorphin co-treated with 4-(5-benzo(1,3)dioxol-5-yl-4-pyridin-2-yl-1H-imidazol-2-yl)benzamide] results in increased expression of TMED2 mRNA (PMID 27188386)
- [NOG protein co-treated with methylmercuric chloride co-treated with dorsomorphin co-treated with 4-(5-benzo(1,3)dioxol-5-yl-4-pyridin-2-yl-1H-imidazol-2-yl)benzamide] results in increased expression of TMEM255A mRNA (PMID 27188386)
- [NOG protein co-treated with methylmercuric chloride co-treated with dorsomorphin co-treated with 4-(5-benzo(1,3)dioxol-5-yl-4-pyridin-2-yl-1H-imidazol-2-yl)benzamide] results in increased expression of TNC mRNA (PMID 27188386)
- [NOG protein co-treated with methylmercuric chloride co-treated with dorsomorphin co-treated with 4-(5-benzo(1,3)dioxol-5-yl-4-pyridin-2-yl-1H-imidazol-2-yl)benzamide] results in increased expression of TNFRSF21 mRNA (PMID 27188386)
- [NOG protein co-treated with methylmercuric chloride co-treated with dorsomorphin co-treated with 4-(5-benzo(1,3)dioxol-5-yl-4-pyridin-2-yl-1H-imidazol-2-yl)benzamide] results in increased expression of TNKS2 mRNA (PMID 27188386)
- [NOG protein co-treated with methylmercuric chloride co-treated with dorsomorphin co-treated with 4-(5-benzo(1,3)dioxol-5-yl-4-pyridin-2-yl-1H-imidazol-2-yl)benzamide] results in increased expression of TNRC18 mRNA (PMID 27188386)
- [NOG protein co-treated with methylmercuric chloride co-treated with dorsomorphin co-treated with 4-(5-benzo(1,3)dioxol-5-yl-4-pyridin-2-yl-1H-imidazol-2-yl)benzamide] results in increased expression of TPM4 mRNA (PMID 27188386)
- [NOG protein co-treated with methylmercuric chloride co-treated with dorsomorphin co-treated with 4-(5-benzo(1,3)dioxol-5-yl-4-pyridin-2-yl-1H-imidazol-2-yl)benzamide] results in increased expression of TRIM22 mRNA (PMID 27188386)
- [NOG protein co-treated with methylmercuric chloride co-treated with dorsomorphin co-treated with 4-(5-benzo(1,3)dioxol-5-yl-4-pyridin-2-yl-1H-imidazol-2-yl)benzamide] results in increased expression of TRIM8 mRNA (PMID 27188386)
- [NOG protein co-treated with methylmercuric chloride co-treated with dorsomorphin co-treated with 4-(5-benzo(1,3)dioxol-5-yl-4-pyridin-2-yl-1H-imidazol-2-yl)benzamide] results in increased expression of TTC7B mRNA (PMID 27188386)
- [NOG protein co-treated with methylmercuric chloride co-treated with dorsomorphin co-treated with 4-(5-benzo(1,3)dioxol-5-yl-4-pyridin-2-yl-1H-imidazol-2-yl)benzamide] results in increased expression of TUBB2A mRNA (PMID 27188386)
- [NOG protein co-treated with methylmercuric chloride co-treated with dorsomorphin co-treated with 4-(5-benzo(1,3)dioxol-5-yl-4-pyridin-2-yl-1H-imidazol-2-yl)benzamide] results in increased expression of UBE2H mRNA (PMID 27188386)
- [NOG protein co-treated with methylmercuric chloride co-treated with dorsomorphin co-treated with 4-(5-benzo(1,3)dioxol-5-yl-4-pyridin-2-yl-1H-imidazol-2-yl)benzamide] results in increased expression of UBQLN1 mRNA (PMID 27188386)
- [NOG protein co-treated with methylmercuric chloride co-treated with dorsomorphin co-treated with 4-(5-benzo(1,3)dioxol-5-yl-4-pyridin-2-yl-1H-imidazol-2-yl)benzamide] results in increased expression of UCHL1 mRNA (PMID 27188386)
- [NOG protein co-treated with methylmercuric chloride co-treated with dorsomorphin co-treated with 4-(5-benzo(1,3)dioxol-5-yl-4-pyridin-2-yl-1H-imidazol-2-yl)benzamide] results in increased expression of UCHL5 mRNA (PMID 27188386)
- [NOG protein co-treated with methylmercuric chloride co-treated with dorsomorphin co-treated with 4-(5-benzo(1,3)dioxol-5-yl-4-pyridin-2-yl-1H-imidazol-2-yl)benzamide] results in increased expression of UNC5B mRNA (PMID 27188386)
- [NOG protein co-treated with methylmercuric chloride co-treated with dorsomorphin co-treated with 4-(5-benzo(1,3)dioxol-5-yl-4-pyridin-2-yl-1H-imidazol-2-yl)benzamide] results in increased expression of VEGFA mRNA (PMID 27188386)
- [NOG protein co-treated with methylmercuric chloride co-treated with dorsomorphin co-treated with 4-(5-benzo(1,3)dioxol-5-yl-4-pyridin-2-yl-1H-imidazol-2-yl)benzamide] results in increased expression of WASF2 mRNA (PMID 27188386)
- [NOG protein co-treated with methylmercuric chloride co-treated with dorsomorphin co-treated with 4-(5-benzo(1,3)dioxol-5-yl-4-pyridin-2-yl-1H-imidazol-2-yl)benzamide] results in increased expression of WASL mRNA (PMID 27188386)
- [NOG protein co-treated with methylmercuric chloride co-treated with dorsomorphin co-treated with 4-(5-benzo(1,3)dioxol-5-yl-4-pyridin-2-yl-1H-imidazol-2-yl)benzamide] results in increased expression of WEE1 mRNA (PMID 27188386)
- [NOG protein co-treated with methylmercuric chloride co-treated with dorsomorphin co-treated with 4-(5-benzo(1,3)dioxol-5-yl-4-pyridin-2-yl-1H-imidazol-2-yl)benzamide] results in increased expression of WNK1 mRNA (PMID 27188386)
- [NOG protein co-treated with methylmercuric chloride co-treated with dorsomorphin co-treated with 4-(5-benzo(1,3)dioxol-5-yl-4-pyridin-2-yl-1H-imidazol-2-yl)benzamide] results in increased expression of WWC3 mRNA (PMID 27188386)
- [NOG protein co-treated with methylmercuric chloride co-treated with dorsomorphin co-treated with 4-(5-benzo(1,3)dioxol-5-yl-4-pyridin-2-yl-1H-imidazol-2-yl)benzamide] results in increased expression of YBEY mRNA (PMID 27188386)
- [NOG protein co-treated with methylmercuric chloride co-treated with dorsomorphin co-treated with 4-(5-benzo(1,3)dioxol-5-yl-4-pyridin-2-yl-1H-imidazol-2-yl)benzamide] results in increased expression of YBX3 mRNA (PMID 27188386)
- [NOG protein co-treated with methylmercuric chloride co-treated with dorsomorphin co-treated with 4-(5-benzo(1,3)dioxol-5-yl-4-pyridin-2-yl-1H-imidazol-2-yl)benzamide] results in increased expression of ZFAND5 mRNA (PMID 27188386)
- [NOG protein co-treated with methylmercuric chloride co-treated with dorsomorphin co-treated with 4-(5-benzo(1,3)dioxol-5-yl-4-pyridin-2-yl-1H-imidazol-2-yl)benzamide] results in increased expression of ZHX2 mRNA (PMID 27188386)
- [NOG protein co-treated with methylmercuric chloride co-treated with dorsomorphin co-treated with 4-(5-benzo(1,3)dioxol-5-yl-4-pyridin-2-yl-1H-imidazol-2-yl)benzamide] results in increased expression of ZMAT3 mRNA (PMID 27188386)
- [NOG protein co-treated with methylmercuric chloride co-treated with dorsomorphin co-treated with 4-(5-benzo(1,3)dioxol-5-yl-4-pyridin-2-yl-1H-imidazol-2-yl)benzamide] results in increased expression of ZMIZ1 mRNA (PMID 27188386)
- [NOG protein co-treated with methylmercuric chloride co-treated with dorsomorphin co-treated with 4-(5-benzo(1,3)dioxol-5-yl-4-pyridin-2-yl-1H-imidazol-2-yl)benzamide] results in increased expression of ZNF423 mRNA (PMID 27188386)
- [NOG protein co-treated with Panobinostat co-treated with dorsomorphin co-treated with 4-(5-benzo(1,3)dioxol-5-yl-4-pyridin-2-yl-1H-imidazol-2-yl)benzamide] results in decreased expression of NOL4 mRNA (PMID 27188386)
- [NOG protein co-treated with Panobinostat co-treated with dorsomorphin co-treated with 4-(5-benzo(1,3)dioxol-5-yl-4-pyridin-2-yl-1H-imidazol-2-yl)benzamide] results in decreased expression of NPY1R mRNA (PMID 27188386)
- [NOG protein co-treated with Panobinostat co-treated with dorsomorphin co-treated with 4-(5-benzo(1,3)dioxol-5-yl-4-pyridin-2-yl-1H-imidazol-2-yl)benzamide] results in decreased expression of NPY2R mRNA (PMID 27188386)
- [NOG protein co-treated with Panobinostat co-treated with dorsomorphin co-treated with 4-(5-benzo(1,3)dioxol-5-yl-4-pyridin-2-yl-1H-imidazol-2-yl)benzamide] results in decreased expression of NR2F2 mRNA (PMID 27188386)
